Organism: Psychrobacter arcticus (strain DSM 17307 / VKM B-2377 / 273-4)

Member: tRNA-cytidine(32) 2-sulfurtransferase, gene ttcA (Psyc_0772), UniProt Q4FTN3, EC 2.8.1.-
  cytidine(32) in tRNA + S-sulfanyl-L-cysteinyl-[cysteine desulfurase] + AH2 + ATP => 2-thiocytidine(32) in tRNA + L-cysteinyl-[cysteine desulfurase] + A + AMP + diphosphate + H(+) [RHEA:57048]
  Cofactors: Mg(2+), [4Fe-4S] cluster
  Location: Cytoplasm
  Function: Catalyzes the ATP-dependent 2-thiolation of cytidine in position 32 of tRNA, to form 2-thiocytidine (s(2)C32). The sulfur atoms are provided by the cysteine/cysteine desulfurase (IscS) system.
  Evidence for the pathway: by sequence model

Pathway: tRNA modification in Psychrobacter arcticus (strain DSM 17307 / VKM B-2377 / 273-4).
